# L20_leader - Streptococcaceae

Organism: Streptococcaceae
Source: RegPrecise 3
Regulator type: RNA regulatory element
Genomes: Streptococcus pyogenes M1 GAS (3 genes); Streptococcus pneumoniae TIGR4 (3 genes); Streptococcus agalactiae 2603V/R (3 genes); Streptococcus mutans UA159 (3 genes); Streptococcus uberis 0140J (3 genes); Lactococcus lactis subsp. cremoris SK11 (3 genes); Lactococcus lactis subsp. lactis Il1403 (3 genes); Streptococcus thermophilus CNRZ1066 (3 genes); Streptococcus mitis B6 (3 genes); Streptococcus sanguinis SK36 (3 genes); Streptococcus suis 05ZYH33 (3 genes); Streptococcus gordonii str. Challis substr. CH1 (3 genes); Streptococcus dysgalactiae subsp. equisimilis GGS_124 (3 genes); Streptococcus equi subsp. zooepidemicus MGCS10565 (3 genes); Streptococcus gallolyticus UCN34 (3 genes)

Regulated gene orthologs, most conserved first:
- infC (Translation initiation factor 3): 15 of 15 genomes (SPy0804, SP_0959, SAG1384, SMU.697, SUB0711, LACR_2033, L95240, str1134, smi_0959, SSA_1500, SSU05_1270, SGO_1032, SDEG_0770, Sez_0857, GALLO_1361)
- rpmI (LSU ribosomal protein L35p): 15 of 15 genomes (SPy0805, SP_0960, SAG1383, SMU.698, SUB0712, LACR_2032, L0430, str1133, smi_0960, SSA_1499, SSU05_1269, SGO_1033, SDEG_0771, Sez_0858, GALLO_1360)
- rplT (LSU ribosomal protein L20p): 15 of 15 genomes (SPy0806, SP_0961, SAG1382, SMU.699, SUB0713, LACR_2031, L0416, str1132, smi_0961, SSA_1498, SSU05_1268, SGO_1034, SDEG_0772, Sez_0859, GALLO_1359)

Biological process: Ribosome biogenesis
Regulator family: RF00558
